Amphibine B
KEGG compound C09998

[Properties]
  Formula: C39H47N5O5
  Exact mass: 665.3577
  Mol weight: 665.82

[Cross-references]
  CAS: 38541-74-1
  PubChem: 12184
  ChEBI: 2681
  KNApSAcK: C00001993
  J-GLOBAL: J19.316J
